Relations of Homo sapiens LPAR4 in Comparative Toxicogenomics Database, through Pathway Commons
Gene-to-gene relations here were derived automatically, often by joining two papers through a shared chemical. They need not mean that one gene acts on the other.

LPAR4 has its expression controlled by NOG [PMID 27188386]; PPARA [PMID 19710929].
LPAR4 has its state changed by ABCC1 [PMID 12018890, 23052202, 26598702]; AQP9 [PMID 15336539, 16968895, 19100828, 23563754, 25953102, 26598702]; CSF3 [PMID 22940758, 26598702]; SLC2A1 [PMID 17064664, 26598702].
LPAR4 is affected by (-)-epigallocatechin 3-gallate [PMID 22079256]; 2,2',4,4'-Tetrabromodiphenyl ether [PMID 31173147]; Arsenic Trioxide [PMID 26598702]; CGP 52608 [PMID 28238834]; aflatoxin B1 [PMID 27153756]; all-trans-retinoic acid [PMID 21934132, 33167477]; benzo[a]pyrene [PMID 27901495]; bis(2-ethylhexyl) phthalate [PMID 31163220]; bisphenol A [PMID 31601247]; dorsomorphin [PMID 27188386]; methylmercury chloride [PMID 28001369]; nickel atom [PMID 25583101]; phenylmercury acetate [PMID 26272509, 27188386]; pirinixic acid [PMID 19710929]; polychlorobiphenyl [PMID 21334430]; potassium chromate [PMID 22079256]; trichostatin A [PMID 24935251, 26272509, 27188386]; valproic acid [PMID 24383497, 25979313, 26272509, 27188386, 28001369, 29154799].
LPAR4 is in a complex with RORA.